(GlcNAc)3 (Man)3
KEGG glycan G00666

## Properties
  Mass: 1114
  Composition: (GlcNAc)3 (Man)3

## Cross-references
  CCSD
  :
  1106
  1144
  3807
  5823
  5825
  5826
  5827
  13572
  16039
  18507
  20501
  21824
  25121
  30794
  30895
  31027
  31158
  32279
  33017
  38366
  38544
  40679
  47045
  GlyTouCan:
  G70073SG
  JCGGDB:
  JCGG-STR008216

## References
  Van Kuik JA et al. Primary structure of the neutral carbohydrate chains of hemocyanin from Panulirus interruptus. Eur J Biochem 159:297-301 (1986) PMID:3758065
